Organism: Staphylococcus aureus (strain USA300 / TCH1516)

Sub-pathway: CoA from (R)-pantothenate
Step 4 of 5: Phosphopantetheine adenylyltransferase, gene coaD (USA300HOU_1062), UniProt A8Z1Q8, EC 2.7.7.3
  (R)-4'-phosphopantetheine + ATP + H(+) = 3'-dephospho-CoA + diphosphate [RHEA:19801]
  Cofactors: Mg(2+)
  Location: Cytoplasm
  Evidence for the pathway: by sequence model

Pathway: coenzyme A biosynthesis (cofactor biosynthesis) in Staphylococcus aureus (strain USA300 / TCH1516).
